Pathway figure: Model for the role of CHD1 in the HR repair pathway
Paper: Loss of CHD1 causes DNA repair defects and enhances prostate cancer therapeutic responsiveness. Vijayalakshmi Kari, et al. EMBO Rep. 2016 Nov;17(11):1609-1623. PMC5090703, F7
Automatic matches of the figure's words to Homo sapiens gene names (unchecked): CHD1, ENG, RBBP8
